Potassium Chloride
organism not stated, Comparative Toxicogenomics Database, MeSH D011189

Potassium Chloride affects the activity of protein:
- KCNJ1, KCNJ2 (PMID 11687881)

Potassium Chloride results in increased phosphorylation of protein:
- CREB1 (PMID 7603449)

Potassium Chloride deficiency results in decreased expression of mRNA:
- HSF1 (PMID 24478344)

Potassium Chloride deficiency results in decreased expression of protein:
- HSF1 (PMID 24478344)

Potassium Chloride deficiency results in increased expression of mRNA:
- PDZD2 (PMID 24478344)

Interactions in context:
- [Potassium Chloride co-treated with Calcimycin co-treated with Arachidonic Acid] results in increased activity of ALOX5 protein (PMID 11698504)
- Desipramine inhibits the reaction [Potassium Chloride results in increased phosphorylation of CREB1 protein] (PMID 7603449)
- [Potassium Chloride co-treated with Dizocilpine Maleate] results in decreased susceptibility to PLAT protein (PMID 19911010)

Effects on cell and tissue processes:
- HSF1 protein inhibits the reaction [Potassium Chloride deficiency results in increased cell death], in Cerebellar Cortex, Neurons, Cells, Cultured (PMID 24478344)
- Potassium Chloride deficiency results in increased cell death, in Cerebellar Cortex, Neurons, Cells, Cultured (PMID 24478344)
- trichostatin A inhibits the reaction [HSF1 protein inhibits the reaction [Potassium Chloride deficiency results in increased cell death]], in Cerebellar Cortex, Neurons, Cells, Cultured (PMID 24478344)
- Potassium Chloride inhibits the reaction [Pinacidil inhibits the reaction [AGT protein alternative form results in increased vasoconstriction]], in Kidney, Arterioles (PMID 7586223)
